AMP biosynthesis via salvage pathway in Thermococcus gammatolerans (strain DSM 15229 / JCM 11827 / EJ3)

Class: Purine metabolism

Sub-pathway: AMP from ADP
Step 1 of 1: Adenylate kinase, gene adk (TGAM_0940), UniProt C5A5D0, EC 2.7.4.3
  AMP + ATP = 2 ADP [RHEA:12973]
  Location: Cytoplasm
  Function: Catalyzes the reversible transfer of the terminal phosphate group between ATP and AMP. Plays an important role in cellular energy homeostasis and in adenine nucleotide metabolism.
  Evidence for the pathway: by sequence model
